Biosynthesis of lasalocid in Streptomyces sp.

Organism: Streptomyces sp. (NCBI taxon 1931)
Biosynthetic class: PKS
Locus: KT591188.1
Annotation: completeness unknown, quality questionable.

Compounds
lasalocid: C34H54O8, 590.3819 Da; SMILES [H][C@@](C)(CCC1=C(C(O)=O)C(O)=C(C)C=C1)[C@]([H])(O)[C@]([H])(C)C(=O)[C@]([H])(CC)[C@@]1([H])O[C@@](CC)(C[C@@H]1C)[C@@]1([H])CC[C@](O)(CC)[C@H](C)O1; bioactivity: antiprotozoal

Genes, in cluster order
ANR02559.1 (192 aa, - strand): LodR1. predicted role: regulatory
ANR02542.1 (148 aa, + strand): LodA
ANR02543.1 (116 aa, + strand): LodB
ANR02544.1 (343 aa, + strand): LodC. predicted role: biosynthetic, additional; domains fabH
ANR02545.1 (245 aa, - strand): LodD. predicted role: biosynthetic, additional; domain order Thioesterase
ANR02546.1 (522 aa, - strand): LodE. predicted role: transport
ANR02560.1 (161 aa, + strand): LodR2
ANR02561.1 (884 aa, + strand): LodR3. predicted role: regulatory
ANR02547.1 (447 aa, + strand): LodF. predicted role: biosynthetic, additional; domain order PKS_ER
ANR02548.1 (572 aa, - strand): LodG. predicted role: biosynthetic, additional
ANR02549.1 (1944 aa, + strand): LodH. predicted role: biosynthetic; domain order PKS_KS(Hybrid-KS) - PKS_AT - PKS_PP - PKS_KS(Modular-KS)
ANR02550.1 (710 aa, + strand): LodI. predicted role: biosynthetic, additional; domain order PKS_KR - PKS_PP - PKS_Docking_Cterm
ANR02551.1 (1115 aa, + strand): LodJ. predicted role: biosynthetic; domain order PKS_Docking_Nterm - PKS_KS(Modular-KS) - PKS_AT - PKS_PP - PKS_Docking_Cterm
ANR02552.1 (1650 aa, + strand): LodK. predicted role: biosynthetic; domain order PKS_Docking_Nterm - PKS_KS(Modular-KS) - PKS_AT - PKS_KR - PKS_PP - PKS_Docking_Cterm
ANR02553.1 (3071 aa, + strand): LodL. predicted role: biosynthetic; domain order PKS_Docking_Nterm - PKS_KS(Modular-KS) - PKS_AT - PKS_DH - PKS_ER - PKS_KR - PKS_PP - PKS_KS(Modular-KS) - PKS_AT
ANR02554.1 (2909 aa, + strand): LodM. predicted role: biosynthetic; domain order PKS_KR - PKS_PP - PKS_KS(Modular-KS) - PKS_AT - PKS_DH - PKS_ER - PKS_KR - PKS_PP - PKS_Docking_Cterm
ANR02555.1 (5437 aa, + strand): LodN. predicted role: biosynthetic; domain order PKS_Docking_Nterm - PKS_KS(Modular-KS) - PKS_AT - PKS_DH - PKS_KR - PKS_PP - PKS_KS(Modular-KS) - PKS_AT - PKS_DH - PKS_ER - PKS_KR - PKS_PP - PKS_KS(Modular-KS) - PKS_AT - PKS_KR - PKS_PP - PKS_Docking_Cterm
ANR02556.1 (1900 aa, + strand): LodO. predicted role: biosynthetic; domain order PKS_Docking_Nterm - PKS_KS(Modular-KS) - PKS_AT - PKS_DH - PKS_KR - PKS_PP - PKS_Docking_Cterm
ANR02557.1 (1309 aa, + strand): LodP. predicted role: biosynthetic; domain order PKS_KS(Modular-KS) - PKS_AT - ACP - Thioesterase
ANR02558.1 (122 aa, - strand): LodQ. domain order Polyketide_cyc2
ANR02562.1 (472 aa, + strand): LodS. predicted role: biosynthetic, additional
ANR02563.1 (275 aa, + strand): LodT

References: PMID 19129623, PMID 19025863, PMID 18710235